Pathway figure: Enrichment and submodularization of cell cycle in terms of E3-mediated regulatory modules
Paper: E3Net: A System for Exploring E3-mediated Regulatory Networks of Cellular Functions. Youngwoong Han, et al. Mol Cell Proteomics. 2012 Apr;11(4):O111.014076. PMC3322580, F4
Text mining of the figure suggests these Homo sapiens genes: SCT, SNCA, RAD21, MIAT, DCX, CDC20, PCNA, CD14, BRAP, MDM2

Caption: Enrichment and submodularization of cell cycle in terms of E3-mediated regulatory modules. A, illustration of the ubiquitination-enriched pathway diagram for the KEGG cell cycle. E3s and substrates are highlighted with blue and green, respectively, and newly appended E3s and E3-substrate relations are highlighted with pink. Phase-specific E3s tagged with the corresponding cell cycle phases. B, a list of E3s whose substrate groups exhibit significant functional specificity with specific cell cycle phases.
